EC 2.7.1.67: 1-phosphatidylinositol 4-kinase (BRENDA) (part 2 of 7)
Reaction: ATP + 1-phosphatidyl-1D-myo-inositol = ADP + 1-phosphatidyl-1D-myo-inositol 4-phosphate
Inhibitors (-) in Homo sapiens: 1-[5-(6-chloro-8-[[(2-ethylpyridin-4-yl)methyl]amino]-2-methylimidazo[1,2-b]pyridazin-3-yl)-2-methoxybenzene-1-sulfonyl]piperidin-4-ol [Mejdrova 2017]; 3-(6-chloro-2-methyl-8-[[(2-methylpyridin-4-yl)methyl]amino]imidazo[1,2-b]pyridazin-3-yl)-N,N-dimethylbenzene-1-sulfonamide [Mejdrova 2017]; 3-(6-chloro-2-methyl-8-[[(pyridin-3-yl)methyl]amino]imidazo[1,2-b]pyridazin-3-yl)-N,N-dimethylbenzene-1-sulfonamide [Mejdrova 2017]; 3-(6-chloro-2-methyl-8-[[(pyridin-4-yl)methyl]amino]imidazo[1,2-b]pyridazin-3-yl)-N,N-dimethylbenzene-1-sulfonamide [Mejdrova 2017]; 3-(6-chloro-8-[[(2-ethylpyridin-4-yl)methyl]amino]-2-methylimidazo[1,2-b]pyridazin-3-yl)-N,N-dimethylbenzene-1-sulfonamide [Mejdrova 2017]; 5-(6-chloro-8-[[(2-ethylpyridin-4-yl)methyl]amino]-2-methylimidazo[1,2-b]pyridazin-3-yl)-2-methoxy-N,N-dimethylbenzene-1-sulfonamide [Mejdrova 2017]; 5-(6-chloro-8-[[(2-ethylpyridin-4-yl)methyl]amino]-2-methylimidazo[1,2-b]pyridazin-3-yl)-2-methoxy-N-(2-methoxyethyl)benzene-1-sulfonamide [Mejdrova 2017]; 5-(6-chloro-8-[[(2-ethylpyridin-4-yl)methyl]amino]-2-methylimidazo[1,2-b]pyridazin-3-yl)-2-methoxy-N-(prop-2-en-1-yl)benzene-1-sulfonamide [Mejdrova 2017]; 5-(6-chloro-8-[[(2-ethylpyridin-4-yl)methyl]amino]-2-methylimidazo[1,2-b]pyridazin-3-yl)-2-methoxybenzene-1-sulfonyl chloride [Mejdrova 2017]; 5-(6-chloro-8-[[(2-ethylpyridin-4-yl)methyl]amino]-2-methylimidazo[1,2-b]pyridazin-3-yl)-N-(1-hydroxybutan-2-yl)-2-methoxybenzene-1-sulfonamide [Mejdrova 2017]; 5-(6-chloro-8-[[(2-ethylpyridin-4-yl)methyl]amino]-2-methylimidazo[1,2-b]pyridazin-3-yl)-N-(2-hydroxyethyl)-2-methoxybenzene-1-sulfonamide [Mejdrova 2017]; 5-(6-chloro-8-[[(2-ethylpyridin-4-yl)methyl]amino]-2-methylimidazo[1,2-b]pyridazin-3-yl)-N-cyclopropyl-2-methoxybenzene-1-sulfonamide [Mejdrova 2017]; 5-(6-chloro-8-[[(2-ethylpyridin-4-yl)methyl]amino]-2-methylimidazo[1,2-b]pyridazin-3-yl)-N-[2-(dimethylamino)ethyl]-2-methoxybenzene-1-sulfonamide [Mejdrova 2017]; 5-[8-[(2-acetamidoethyl)amino]-6-chloro-2-methylimidazo[1,2-b]pyridazin-3-yl]-2-methoxybenzene-1-sulfonyl chloride [Mejdrova 2017]; 6-chloro-3-iodo-2-methyl-N-((2-methylpyridin-4-yl)methyl)-imidazo[1,2-b]pyridazin-8-amine [Mejdrova 2017]; 6-chloro-3-iodo-2-methyl-N-(pyridin-2-ylmethyl)imidazo[1,2-b]-pyridazin-8-amine [Mejdrova 2017]; 6-chloro-3-iodo-2-methyl-N-(pyridin-3-ylmethyl)imidazo[1,2-b]-pyridazin-8-amine [Mejdrova 2017]; 6-chloro-3-iodo-2-methyl-N-(pyridin-4-ylmethyl)imidazo[1,2-b]-pyridazin-8-amine [Mejdrova 2017]; 6-chloro-N-((2-ethylpyr idin-4-yl)methyl)-3-iodo-2-methylimidazo[1,2-b]pyridazin-8-amine [Mejdrova 2017]
Inhibitors (-) in Homo sapiens: 6-chloro-N-[(2-ethylpyridin-4-yl)methyl]-3-(4-methoxyphenyl)-2-methylimidazo[1,2-b]pyridazin-8-amine [Mejdrova 2017]; 6-chloro-N-[(2-ethylpyridin-4-yl)methyl]-3-[4-methoxy-3-(1H-pyrazole-1-sulfonyl)phenyl]-2-methylimidazo[1,2-b]pyridazin-8-amine [Mejdrova 2017]; 6-chloro-N-[(2-ethylpyridin-4-yl)methyl]-3-[4-methoxy-3-(morpholine-4-sulfonyl)phenyl]-2-methylimidazo[1,2-b]pyridazin-8-amine [Mejdrova 2017]; 6-chloro-N-[(2-ethylpyridin-4-yl)methyl]-3-[4-methoxy-3-(piperidine-1-sulfonyl)phenyl]-2-methylimidazo[1,2-b]pyridazin-8-amine [Mejdrova 2017]; MI14 [Mejdrova 2017]; N-(2-((3-(3-((1H-pyrazol-1-yl)sulfonyl)-4-methoxyphenyl)-6-chloro-2-methylimidazo[1,2-b]pyridazin-8-yl)amino)ethyl)-acetamide [Mejdrova 2017]; N-(2-((3-(3-(N-(4-aminocyclohexyl)sulfamoyl)-4-methoxyphenyl)-6-chloro-2-methylimidazo[1,2-b]pyridazin-8-yl)amino)ethyl)-acetamide [Mejdrova 2017]; N-(2-((3-(3-(N-allylsulfamoyl)-4-methoxyphenyl)-6-chloro-2-methylimidazo[1,2-b]pyridazin-8-yl)amino)ethyl)acetamide [Mejdrova 2017]; N-(2-((6-chloro-3-(3-((4-(hydroxymethyl)piperidin-1-yl)sulfonyl)-4-methoxyphenyl)-2-methylimidazo[1,2-b]pyridazin-8-yl)amino)-ethyl)acetamide [Mejdrova 2017]; N-(2-((6-chloro-3-(3-(N,N-dimethylsulfamoyl)-4-methoxyphenyl)-2-methylimidazo[1,2-b]pyridazin-8-yl)amino)ethyl)acetamide [Mejdrova 2017]; N-(2-((6-chloro-3-(3-(N-(1-hydroxybutan-2-yl)sulfamoyl)-4-methoxyphenyl)-2-methylimidazo[1,2-b]pyridazin-8-yl)amino)ethyl)-acetamide [Mejdrova 2017]; N-(2-((6-chloro-3-(3-(N-(2-(dimethylamino)ethyl)sulfamoyl)-4-methoxyphenyl)-2-methylimidazo[1,2-b]pyridazin-8-yl)amino)-ethyl)acetamide [Mejdrova 2017]; N-(2-((6-chloro-3-(3-(N-(2-hydroxyethyl)sulfamoyl)-4-methoxyphenyl)-2-methylimidazo[1,2-b]pyridazin-8-yl)amino)ethyl)-acetamide [Mejdrova 2017]; N-(2-((6-chloro-3-(3-(N-cyclopropylsulfamoyl)-4-methoxyphenyl)-2-methylimidazo[1,2-b]pyridazin-8-yl)amino)ethyl)acetamide [Mejdrova 2017]; N-(2-((6-chloro-3-(4-methoxy-3-(morpholinosulfonyl)phenyl)-2-methylimidazo[1,2-b]pyridazin-8-yl)amino)ethyl)acetamide [Mejdrova 2017]; N-(2-((6-chloro-3-(4-methoxy-3-(N-(2-methoxyethyl)sulfamoyl)-phenyl)-2-methylimidazo[1,2-b]pyridazin-8-yl)amino)ethyl)-acetamide [Mejdrova 2017]; N-(2-((6-chloro-3-(4-methoxy-3-(N-methyl-N-(2-(methylamino)-ethyl)sulfamoyl)phenyl)-2-methylimidazo[1,2-b]pyridazin-8-yl)-amino)ethyl)acetamide [Mejdrova 2017]; N-(2-((6-chloro-3-(4-methoxy-3-(piperidin-1-ylsulfonyl)phenyl)-2-methylimidazo[1,2-b]pyridazin-8-yl)amino)ethyl)acetamide [Mejdrova 2017]; N-(2-((6-chloro-3-(4-methoxyphenyl)-2-methylimidazo[1,2-b]-pyridazin-8-yl)amino)ethyl)acetamide [Mejdrova 2017]
Inhibitors (-) in Homo sapiens: N-(2-((6-chloro-3-iodo-2-methylimidazo[1,2-b]pyridazin-8-yl)-amino)ethyl)acetamide [Mejdrova 2017]; N-(4-aminocyclohexyl)-5-(6-chloro-8-[[(2-ethylpyridin-4-yl)methyl]amino]-2-methylimidazo[1,2-b]pyridazin-3-yl)-2-methoxybenzene-1-sulfonamide [Mejdrova 2017]; N-[2-([6-chloro-3-[3-(dimethylsulfamoyl)phenyl]-2-methylimidazo[1,2-b]pyridazin-8-yl]amino)ethyl]acetamide [Mejdrova 2017]
Ki in Homo sapiens: 0.1 mM for Ca2+ (pH 7.2, 30°C) [Walker 1988]; 0.01 mM for ADP (pH 7.4, 25°C, in absence of spermidine) [Vogel 1986]; 0.012 mM for 3'-dATP (pH 7.4, 25°C, in absence of spermidine) [Vogel 1986]; 0.013 mM for GTP (pH 7.4, 25°C, in absence of spermidine) [Vogel 1986]; 0.014 mM for 2'-dATP (pH 7.4, 25°C, in presence of 3 mM spermidine) [Vogel 1986]; 0.04 mM for N6-dimethylamine-adenosine 5'-triphosphate (pH 7.4, 25°C, in presence of 3 mM spermidine) [Vogel 1986]; 0.07 mM for adenosine (pH 7.4, 25°C, in absence of spermidine) [Vogel 1986]; 0.11 mM for 8-bromo-ATP (pH 7.4, 25°C, in presence of 3 mM spermidine) [Vogel 1986]; 0.5 mM for cAMP (pH 7.4, 25°C, in absence of spermidine) [Vogel 1986]; 0.53 mM for AMP (pH 7.4, 25°C, in absence of spermidine) [Vogel 1986]; 1.9 mM for N6-dimethylamine-adenosine 5'-triphosphate (pH 7.4, 25°C, in absence of spermidine) [Vogel 1986]; 0.0019 mM for Ca2+ (pH 7.2, 37°C, 45000 Da enzyme) [Wetzker 1991]; 0.0025 mM for Ca2+ (pH 7.2, 37°C, 50000 Da enzyme) [Wetzker 1991]; 0.08 mM for adenosine (pH 7.2, 37°C, 45000 Da enzyme) [Wetzker 1991]; 0.1 mM for adenosine (pH 7.2, 37°C, 50000 Da enzyme) [Wetzker 1991]; 0.365 mM for adenosine (37°C) [Suer 2001]
IC50 in Homo sapiens: 0.09 mM for adenosine (IC50: 0.09 mM) [Walker 1988]; 0.0003 mM for Wortmannin (IC50: about 300 nM) [Suer 2001]; 0.004 mM for quercetin (IC50: 0.004 mM) [Prajda 1995]; 0.000019 mM for N-(5-[4-chloro-3-[(2-hydroxyethyl)sulfamoyl]phenyl]-4-methyl-1,3-thiazol-2-yl)acetamide (isozyme PI4KIIIbeta, pH and temperature not specified in the publication) [Delang 2012]; 0.000024 mM for Cpd 6 (isozyme PI4KIIIbeta, pH and temperature not specified in the publication) [Delang 2012]; 0.00012 mM for 2-amino-1-(isopropylsulfonyl)-6-benzimidazole phenylketone oxime (isozyme PI4KIIIbeta, pH and temperature not specified in the publication) [Delang 2012]; 0.00045 mM for tert-butyl N-[[8-(2-chlorophenyl)-4,5-dihydro[1,3]thiazolo[4,5-h]quinazolin-2-yl]carbamoyl]-beta-alaninate (isozyme PI4KIIIalpha, pH and temperature not specified in the publication) [Delang 2012]; 0.00057 mM for [5-(4-[[4-(morpholin-4-yl)phenyl]amino]quinazolin-6-yl)furan-2-yl]methanol (isozyme PI4KIIIalpha, pH 7.5, 22°C) [Delang 2012, Bianco 2012]; 0.0011 mM for N-(5-[4-chloro-3-[(2-hydroxyethyl)sulfamoyl]phenyl]-4-methyl-1,3-thiazol-2-yl)acetamide (isozyme PI4KIIIalpha, pH and temperature not specified in the publication) [Delang 2012]; 0.0014 mM for 2-amino-1-(isopropylsulfonyl)-6-benzimidazole phenylketone oxime (isozyme PI4KIIIalpha, pH and temperature not specified in the publication) [Delang 2012]; 0.0031 mM for [5-(4-[[4-(morpholin-4-yl)phenyl]amino]quinazolin-6-yl)furan-2-yl]methanol (isozyme PI4KIIIbeta, pH 7.5, 22°C) [Delang 2012, Bianco 2012]; 0.00091 mM for 9-(3,4-dimethoxyphenyl)-2,8-dimethyl-N-[2-(morpholin-4-yl)ethyl]-5,9-dihydro-4H-purin-6-amine (isoform PI4K IIIbeta, pH and temperature not specified in the publication) [Sala 2016]; 0.00109 mM for 1-[3-[9-(3,4-dimethoxyphenyl)-8-methyl-6-[[2-(morpholin-4-yl)ethyl]amino]-9H-purin-2-yl]phenyl]-2-methylpropan-1-one (isoform PI4K IIIbeta, pH and temperature not specified in the publication) [Sala 2016]; 0.00144 mM for 9-(3,4-dimethoxyphenyl)-8-methyl-N6-[2-(morpholin-4-yl)ethyl]-9H-purine-2,6-diamine (isoform PI4K IIIbeta, pH and temperature not specified in the publication) [Sala 2016]; 0.00161 mM for 9-(3,4-dimethoxyphenyl)-8-methyl-N-[2-(morpholin-4-yl)ethyl]-9H-purin-6-amine (isoform PI4K IIIbeta, pH and temperature not specified in the publication) [Sala 2016]; 0.00191 mM for 9-(3,4-dimethoxyphenyl)-2-ethynyl-8-methyl-N-[2-(morpholin-4-yl)ethyl]-9H-purin-6-amine (isoform PI4K IIIbeta, pH and temperature not specified in the publication) [Sala 2016]
IC50 in Homo sapiens: 0.00207 mM for 9-(3,4-dimethoxyphenyl)-8-methyl-6-[[2-(morpholin-4-yl)ethyl]amino]-9H-purine-2-carbonitrile (isoform PI4K IIIbeta, pH and temperature not specified in the publication) [Sala 2016]; 0.00214 mM for N-[3-[9-(3,4-dimethoxyphenyl)-8-methyl-6-[[2-(morpholin-4-yl)ethyl]amino]-9H-purin-2-yl]phenyl]acetamide (isoform PI4K IIIbeta, pH and temperature not specified in the publication) [Sala 2016]; 0.00237 mM for 4-[9-(3,4-dimethoxyphenyl)-8-methyl-6-[[2-(morpholin-4-yl)ethyl]amino]-9H-purin-2-yl]phenol (isoform PI4K IIIbeta, pH and temperature not specified in the publication) [Sala 2016]; 0.00299 mM for 9-(3,4-dimethoxyphenyl)-2-methoxy-8-methyl-N-[2-(morpholin-4-yl)ethyl]-9H-purin-6-amine (isoform PI4K IIIbeta, pH and temperature not specified in the publication) [Sala 2016]; 0.0052 mM for 8-bromo-9-(3,4-dimethoxyphenyl)-2-methyl-N-[2-(morpholin-4-yl)ethyl]-9H-purin-6-amine (isoform PI4K IIIbeta, pH and temperature not specified in the publication) [Sala 2016]; 0.00000098 mM for N-(2-((6-chloro-3-(4-methoxy-3-(morpholinosulfonyl)phenyl)-2-methylimidazo[1,2-b]pyridazin-8-yl)amino)ethyl)acetamide (pH and temperature not specified in the publication) [Mejdrova 2017]; 0.0000024 mM for N-(2-((6-chloro-3-(3-(N,N-dimethylsulfamoyl)-4-methoxyphenyl)-2-methylimidazo[1,2-b]pyridazin-8-yl)amino)ethyl)acetamide (pH and temperature not specified in the publication) [Mejdrova 2017]; 0.0000053 mM for 5-(6-chloro-8-[[(2-ethylpyridin-4-yl)methyl]amino]-2-methylimidazo[1,2-b]pyridazin-3-yl)-N-(1-hydroxybutan-2-yl)-2-methoxybenzene-1-sulfonamide (pH and temperature not specified in the publication) [Mejdrova 2017]; 0.0000061 mM for 5-(6-chloro-8-[[(2-ethylpyridin-4-yl)methyl]amino]-2-methylimidazo[1,2-b]pyridazin-3-yl)-N-(2-hydroxyethyl)-2-methoxybenzene-1-sulfonamide (pH and temperature not specified in the publication) [Mejdrova 2017]; 0.0000062 mM for 1-[5-(6-chloro-8-[[(2-ethylpyridin-4-yl)methyl]amino]-2-methylimidazo[1,2-b]pyridazin-3-yl)-2-methoxybenzene-1-sulfonyl]piperidin-4-ol (pH and temperature not specified in the publication) [Mejdrova 2017]; 0.00000723 mM for N-(2-((6-chloro-3-(3-(N-(1-hydroxybutan-2-yl)sulfamoyl)-4-methoxyphenyl)-2-methylimidazo[1,2-b]pyridazin-8-yl)amino)ethyl)-acetamide (pH and temperature not specified in the publication) [Mejdrova 2017]; 0.0000086 mM for 5-(6-chloro-8-[[(2-ethylpyridin-4-yl)methyl]amino]-2-methylimidazo[1,2-b]pyridazin-3-yl)-2-methoxy-N-(prop-2-en-1-yl)benzene-1-sulfonamide (pH and temperature not specified in the publication) [Mejdrova 2017]
IC50 in Homo sapiens: 0.000009 mM for 5-(6-chloro-8-[[(2-ethylpyridin-4-yl)methyl]amino]-2-methylimidazo[1,2-b]pyridazin-3-yl)-N-[2-(dimethylamino)ethyl]-2-methoxybenzene-1-sulfonamide (pH and temperature not specified in the publication) [Mejdrova 2017]; 0.0000125 mM for 3-(6-chloro-8-[[(2-ethylpyridin-4-yl)methyl]amino]-2-methylimidazo[1,2-b]pyridazin-3-yl)-N,N-dimethylbenzene-1-sulfonamide (pH and temperature not specified in the publication) [Mejdrova 2017]; 0.0000149 mM for N-(2-((6-chloro-3-(3-((4-(hydroxymethyl)piperidin-1-yl)sulfonyl)-4-methoxyphenyl)-2-methylimidazo[1,2-b]pyridazin-8-yl)amino)-ethyl)acetamide (pH and temperature not specified in the publication) [Mejdrova 2017]; 0.0000157 mM for N-(4-aminocyclohexyl)-5-(6-chloro-8-[[(2-ethylpyridin-4-yl)methyl]amino]-2-methylimidazo[1,2-b]pyridazin-3-yl)-2-methoxybenzene-1-sulfonamide (pH and temperature not specified in the publication) [Mejdrova 2017]; 0.0000172 mM for 5-(6-chloro-8-[[(2-ethylpyridin-4-yl)methyl]amino]-2-methylimidazo[1,2-b]pyridazin-3-yl)-2-methoxy-N-(2-methoxyethyl)benzene-1-sulfonamide (pH and temperature not specified in the publication) [Mejdrova 2017]; 0.0000191 mM for 6-chloro-N-[(2-ethylpyridin-4-yl)methyl]-3-[4-methoxy-3-(1H-pyrazole-1-sulfonyl)phenyl]-2-methylimidazo[1,2-b]pyridazin-8-amine (pH and temperature not specified in the publication) [Mejdrova 2017]; 0.0000199 mM for N-(2-((3-(3-(N-allylsulfamoyl)-4-methoxyphenyl)-6-chloro-2-methylimidazo[1,2-b]pyridazin-8-yl)amino)ethyl)acetamide (pH and temperature not specified in the publication) [Mejdrova 2017]; 0.000022 mM for N-(2-((6-chloro-3-(3-(N-(2-hydroxyethyl)sulfamoyl)-4-methoxyphenyl)-2-methylimidazo[1,2-b]pyridazin-8-yl)amino)ethyl)-acetamide (pH and temperature not specified in the publication) [Mejdrova 2017]; 0.0000264 mM for 3-(6-chloro-2-methyl-8-[[(pyridin-4-yl)methyl]amino]imidazo[1,2-b]pyridazin-3-yl)-N,N-dimethylbenzene-1-sulfonamide (pH and temperature not specified in the publication) [Mejdrova 2017]; 0.0000269 mM for N-(2-((3-(3-(N-(4-aminocyclohexyl)sulfamoyl)-4-methoxyphenyl)-6-chloro-2-methylimidazo[1,2-b]pyridazin-8-yl)amino)ethyl)-acetamide (pH and temperature not specified in the publication) [Mejdrova 2017]; 0.0000273 mM for 5-(6-chloro-8-[[(2-ethylpyridin-4-yl)methyl]amino]-2-methylimidazo[1,2-b]pyridazin-3-yl)-2-methoxy-N,N-dimethylbenzene-1-sulfonamide (pH and temperature not specified in the publication) [Mejdrova 2017]; 0.0000337 mM for 3-(6-chloro-2-methyl-8-[[(2-methylpyridin-4-yl)methyl]amino]imidazo[1,2-b]pyridazin-3-yl)-N,N-dimethylbenzene-1-sulfonamide (pH and temperature not specified in the publication) [Mejdrova 2017]
IC50 in Homo sapiens: 0.0000415 mM for (1-((5-(6-chloro-8-(((2-ethylpyridin-4-yl)methyl)amino)-2-methylimidazo[1,2-b]pyridazin-3-yl)-2-methoxyphenyl)sulfonyl)-piperidin-4-yl)methanol (pH and temperature not specified in the publication) [Mejdrova 2017]; 0.0000438 mM for N-(2-((6-chloro-3-(3-((4-(hydroxymethyl)piperidin-1-yl)sulfonyl)-4-methoxyphenyl)-2-methylimidazo[1,2-b]pyridazin-8-yl)amino)-ethyl)acetamide (pH and temperature not specified in the publication) [Mejdrova 2017]; 0.000054 mM for N-[2-([6-chloro-3-[3-(dimethylsulfamoyl)phenyl]-2-methylimidazo[1,2-b]pyridazin-8-yl]amino)ethyl]acetamide (pH and temperature not specified in the publication) [Mejdrova 2017]; 0.000054 mM for MI14 (pH and temperature not specified in the publication) [Mejdrova 2017]; 0.000056 mM for 5-(6-chloro-8-[[(2-ethylpyridin-4-yl)methyl]amino]-2-methylimidazo[1,2-b]pyridazin-3-yl)-N-cyclopropyl-2-methoxybenzene-1-sulfonamide (pH and temperature not specified in the publication) [Mejdrova 2017]; 0.0000592 mM for 6-chloro-N-[(2-ethylpyridin-4-yl)methyl]-3-[4-methoxy-3-(piperidine-1-sulfonyl)phenyl]-2-methylimidazo[1,2-b]pyridazin-8-amine (pH and temperature not specified in the publication) [Mejdrova 2017]; 0.0000746 mM for 3-(6-chloro-2-methyl-8-[[(pyridin-3-yl)methyl]amino]imidazo[1,2-b]pyridazin-3-yl)-N,N-dimethylbenzene-1-sulfonamide (pH and temperature not specified in the publication) [Mejdrova 2017]; 0.0001058 mM for N-(2-((6-chloro-3-(3-(N-cyclopropylsulfamoyl)-4-methoxyphenyl)-2-methylimidazo[1,2-b]pyridazin-8-yl)amino)ethyl)acetamide (pH and temperature not specified in the publication) [Mejdrova 2017]; 0.0001348 mM for N-(2-((6-chloro-3-(4-methoxy-3-(N-(2-methoxyethyl)sulfamoyl)-phenyl)-2-methylimidazo[1,2-b]pyridazin-8-yl)amino)ethyl)-acetamide (pH and temperature not specified in the publication) [Mejdrova 2017]; 0.0001454 mM for 3-(6-chloro-2-methyl-8-[[(pyridin-3-yl)methyl]amino]imidazo[1,2-b]pyridazin-3-yl)-N,N-dimethylbenzene-1-sulfonamide (pH and temperature not specified in the publication) [Mejdrova 2017]; 0.0001469 mM for N-(2-((6-chloro-3-(4-methoxy-3-(N-methyl-N-(2-(methylamino)-ethyl)sulfamoyl)phenyl)-2-methylimidazo[1,2-b]pyridazin-8-yl)-amino)ethyl)acetamide (pH and temperature not specified in the publication) [Mejdrova 2017]; 0.0001633 mM for N-(2-((3-(3-((1H-pyrazol-1-yl)sulfonyl)-4-methoxyphenyl)-6-chloro-2-methylimidazo[1,2-b]pyridazin-8-yl)amino)ethyl)-acetamide (pH and temperature not specified in the publication) [Mejdrova 2017]; 0.000176 mM for 6-chloro-N-[(2-ethylpyridin-4-yl)methyl]-3-[4-methoxy-3-(morpholine-4-sulfonyl)phenyl]-2-methylimidazo[1,2-b]pyridazin-8-amine (pH and temperature not specified in the publication) [Mejdrova 2017]
IC50 in Homo sapiens: 0.0001894 mM for N-(2-((6-chloro-3-(4-methoxy-3-(piperidin-1-ylsulfonyl)phenyl)-2-methylimidazo[1,2-b]pyridazin-8-yl)amino)ethyl)acetamide (pH and temperature not specified in the publication) [Mejdrova 2017]; 0.000441 mM for 6-chloro-N-[(2-ethylpyridin-4-yl)methyl]-3-(4-methoxyphenyl)-2-methylimidazo[1,2-b]pyridazin-8-amine (pH and temperature not specified in the publication) [Mejdrova 2017]; 0.000553 mM for N-(4-aminocyclohexyl)-5-(6-chloro-8-[[(2-ethylpyridin-4-yl)methyl]amino]-2-methylimidazo[1,2-b]pyridazin-3-yl)-2-methoxybenzene-1-sulfonamide (pH and temperature not specified in the publication) [Mejdrova 2017]; 0.00066 mM for N-(2-((3-(3-(N-(4-aminocyclohexyl)sulfamoyl)-4-methoxyphenyl)-6-chloro-2-methylimidazo[1,2-b]pyridazin-8-yl)amino)ethyl)-acetamide (pH and temperature not specified in the publication) [Mejdrova 2017]; 0.001128 mM for 5-(6-chloro-8-[[(2-ethylpyridin-4-yl)methyl]amino]-2-methylimidazo[1,2-b]pyridazin-3-yl)-N-[2-(dimethylamino)ethyl]-2-methoxybenzene-1-sulfonamide (pH and temperature not specified in the publication) [Mejdrova 2017]; 0.00486 mM for N-(2-((6-chloro-3-(3-(N-(2-(dimethylamino)ethyl)sulfamoyl)-4-methoxyphenyl)-2-methylimidazo[1,2-b]pyridazin-8-yl)amino)-ethyl)acetamide (pH and temperature not specified in the publication) [Mejdrova 2017]; 0.00819 mM for N-(2-((6-chloro-3-(3-((4-(hydroxymethyl)piperidin-1-yl)sulfonyl)-4-methoxyphenyl)-2-methylimidazo[1,2-b]pyridazin-8-yl)amino)-ethyl)acetamide (pH and temperature not specified in the publication) [Mejdrova 2017]; 0.01228 mM for N-(2-((6-chloro-3-(3-(N-(1-hydroxybutan-2-yl)sulfamoyl)-4-methoxyphenyl)-2-methylimidazo[1,2-b]pyridazin-8-yl)amino)ethyl)-acetamide (pH and temperature not specified in the publication) [Mejdrova 2017]; 0.0134 mM for 5-(6-chloro-8-[[(2-ethylpyridin-4-yl)methyl]amino]-2-methylimidazo[1,2-b]pyridazin-3-yl)-N-(2-hydroxyethyl)-2-methoxybenzene-1-sulfonamide (pH and temperature not specified in the publication) [Mejdrova 2017]; 0.01707 mM for N-(2-((6-chloro-3-(4-methoxy-3-(N-methyl-N-(2-(methylamino)-ethyl)sulfamoyl)phenyl)-2-methylimidazo[1,2-b]pyridazin-8-yl)-amino)ethyl)acetamide (pH and temperature not specified in the publication) [Mejdrova 2017]; 0.048 mM for N-(2-((6-chloro-3-(4-methoxy-3-(morpholinosulfonyl)phenyl)-2-methylimidazo[1,2-b]pyridazin-8-yl)amino)ethyl)acetamide (pH and temperature not specified in the publication) [Mejdrova 2017]; 0.0935 mM for N-(2-((6-chloro-3-(3-(N-(2-(dimethylamino)ethyl)sulfamoyl)-4-methoxyphenyl)-2-methylimidazo[1,2-b]pyridazin-8-yl)amino)-ethyl)acetamide (pH and temperature not specified in the publication) [Mejdrova 2017]
IC50 in Homo sapiens: 0.1 mM for N-[2-([6-chloro-3-[3-(dimethylsulfamoyl)phenyl]-2-methylimidazo[1,2-b]pyridazin-8-yl]amino)ethyl]acetamide (pH and temperature not specified in the publication) [Mejdrova 2017]; 0.1 mM for N-[2-([6-chloro-3-[3-(dimethylsulfamoyl)phenyl]-2-methylimidazo[1,2-b]pyridazin-8-yl]amino)ethyl]acetamide (IC50 above 0.1 mM, pH and temperature not specified in the publication) [Mejdrova 2017]
KM in Homo sapiens: 0.016 mM for 1-phosphatidyl-1D-myo-inositol (pH 7.2, 30°C) [Walker 1988]; 0.074 mM for ATP [Walker 1988]; 0.02 mM for ATP (pH 7.4, 25°C) [Vogel 1986]; 0.02 mM for ATP [Graziani 1992]; 0.035 mM for ATP (pH 7.5, 30°C) [Jenkins 1991]; 0.04 mM for phosphatidylinositol (pH 7.5, 30°C) [Jenkins 1991]; 0.1 mM for ATP (pH 7.2, 37°C) [Wetzker 1991]; 0.2 mM for phosphatidylinositol (pH 7.2, 37°C) [Wetzker 1991]; 0.075 mM for ATP (pH 7.4, 30°C, enzyme form mPIK-III) [Kanoh 1990]; 0.152 mM for ATP (pH 7.4, 30°C, enzyme form cPIK-I and cPIK-II) [Kanoh 1990]; 0.217 mM for ATP (pH 7.4, 30°C, enzyme form mPIK-I) [Kanoh 1990]; 1 mM for ATP (37°C) [Suer 2001]; 1 mM for phosphatidylinositol (37°C) [Suer 2001]
Specific activity in Homo sapiens: 1.05 µmol/min/mg [Walker 1988]; 0.044 µmol/min/mg [Jenkins 1991]; 1.18 µmol/min/mg [Wetzker 1991]; 0.581 µmol/min/mg [Suer 2001]
Function in Homo sapiens: malfunction (silencing of isozyme PI4KIIIbeta, but not ofisozyme PI4KIIIa strongly inhibits SARS CoV spike-mediated entry) [Delang 2012]; physiological function (PI4KIIIalpha is a host factor for hepatitis C virus. Isozyme PI4KIIIbet is involved in the entry of SARS coronavirus. PI4KIIIbeta is not required for virus binding and internalization, but plays a role at, or before, virus fusion with the late endosomes. Modes of recruitment of PI4KIIIs to the replication complexes of hepattis C virus, enteroviruses, and the Aichi virus, overview) [Delang 2012]; evolution (in vertebrates, PtdIns4P is synthesized by four distinct PI4K enzymes that belong to either the type-II or type-III family, each having alpha- and beta-forms. The type-III PI4Ks are relatives of the PI 3-kinase family, while the smaller type-II enzymes form a separate family) [Szentpetery 2011]; metabolism (alterations to phosphatidylinositol 4-kinase expression levels can modulate MAP kinase and Akt signalling, and are important for chemoresistance, tumour angiogenesis and the suppression of apoptosis and metastases) [Waugh 2012]; physiological function (PI4KIIIbeta localised to the Golgi complex through GTP-bound Arf1 binding, can be activated by protein kinase D phosphorylation, and also through interactions with neuronal calcium sensor 1. 1-Phosphatidyl-1D-myo-inositol 4-phosphate PI4P is an essential phospholipid substrate for two phosphoinositide-dependent signalling pathways that control cell migration and proliferation. It induces expression of Girdin in several cancers, and its translocation to the plasma membrane where it activates heterotrimeric Gai proteins to stimulate PI(3,4,5)P3 synthesis by PI 3-kinase, overview. The enzyme shows a potential role for a plasma membrane pool of PI4P in regulating Girdin targeting and EGFR signalling. PI4KIIIa may have an underappreciated function in the constitutive chemoresistance of cancers which are recalcitrant to apoptotic induction. PI4KIIbeta isoform migh exhibit an anti-metastatic role in hepatocellular carcinoma) [Waugh 2012]; malfunction (depletion of PI4KIIalpha by siRNA-mediated knockdown reduces Wnt5a-triggered uptake and/or sorting of Fz4-eGFP into EEA1-positive endosomes. This effect is fully rescued by re-expression of siRNA-resistant PI4KIIalpha) [Moessinger 2012]; physiological function (key role of isozyme PI4KIIalpha in TGN/endosomal membrane traffic, isozyme PI4KIIalpha regulates Wnt signalling, endosomal sorting of signalling receptors, and promotes adaptor protein recruitment to endosomes and the trans-Golgi network. E3 ubiquitin ligase Itch is a binding partner and regulator of PI4KIIa function. Itch directly associates with and ubiquitinates PI4KIIalpha, and both proteins co-localize on endosomes containing Wnt-activated frizzled 4 receptor. Itch and PI4KIIalpha reciprocally regulate each other) [Moessinger 2012]
Function in Homo sapiens: molecular chaperone Hsp90 is a binding partner of isozyme PI4KIIbeta, PI4KIIbeta contains an Hsp90 interaction site, which most likely resides in the N-terminal lobe of the catalytic domain. PI4KIIbeta must bind to Hsp90 and is highly sensitive to its release, perhaps because a substantial portion of this isoform is cytosolic. Hsp90 selectively stabilizes the cytosolic pool of PI4KIIbeta.. Hsp90 protects PI4KIIbeta from degradation by the proteasome. Geldanamycin, a specific Hsp90 inhibitor, disrupts the Hsp90-PI4KIIbeta interaction and destabilizes PI4KIIbeta, reducing its half-life by 40% and increasing its susceptibility to ubiquitylation and proteasomal degradation. Cytosolic PI4KIIbeta is much more sensitive to geldanamycin treatment than is the integrally membrane-associated species. Stimuli such as PDGF receptor activation that also induce recruitment of the kinase to membranes disrupt the Hsp90-PI4KIIbeta interaction to a similar extent as inhibitor treatment. Dissociation of PI4KIIbeta from Hsp90 by exposure to geldanamycin results in transient translocation to membranes and increased kinase activity [Jung 2011]; physiological function (whereas the palmitoylated membrane-bound pool is catalytically active, the cytosolic kinase is inactive) [Jung 2011]; physiological function (isozyme phosphatidylinositol 4-kinase IIIbeta is required for severe acute respiratory syndrome coronavirus spike-mediated cell entry. PI4P plays an essential role in SARS-CoV spike-mediated entry, which is regulated by the PI4P lipid microenvironment, overview) [Yang 2012]; malfunction (siRNAs that reduce PI4KA accumulation appear to perturb membranous web formation. Cell viral polyprotein expression results in enhanced cytoplasmic phosphatidylinositol 4-phosphate production. Increased phosphatidylinositol 4-phosphate accumulation following hepatitis C virus protein expression is precluded by silencing the expression of isozyme PI4KA, but not the related isozyme PI4KB. Silencing PI4KA also results in aberrant agglomeration of viral replicase proteins, including NS5A, NS5B, and NS3. NS5A alone, but not other viral proteins, stimulates phosphatidylinositol 4-phosphate production in vivo and enhanced PI4KA kinase activity in vitro) [Berger 2011]; hepatitis C virus stimulates the phosphatidylinositol 4-kinase III alpha-dependent phosphatidylinositol 4-phosphate production that is essential for its replication, overview. PI4KA is also implicated in HCV replication complex formation [Berger 2011]
Function in Homo sapiens: physiological function (phosphatidylinositol 4-kinase IIalpha is required for oxysterol binding protein-dependent activation of sphingomyelin synthesis in the Golgi apparatus, overview) [Banerji 2010]; malfunction (PI4KIIalpha knockdown causes enlarged LAMP-1-positive endosomal structures in fixed cells. Acute depletion of phosphatidylinositol 4-phosphate in the Golgi causes accumulation of LIMP-2 in this compartment, and PI4KIIIbeta is responsible for controlling the exit of LIMP-2 from the Golgi. In contrast, depletion of PI4KIIalpha blocks trafficking at a post-Golgi compartment, leading to accumulation of LIMP-2 in enlarged endosomal vesicles. PI4KIIalpha depletion also causes secretion of missorted GBA into the medium, which is attenuated by limiting LIMP-2/GBA exit from the Golgi by PI4KIIIbeta inhibitors, overview) [Jovic 2012]; physiological function (distinct phosphatidylinositol 4-kinases play important roles at multiple steps in the trafficking pathway of the LIMP-2/GBA complex. The phosphatidylinositol 4-kinases control lysosomal delivery of the Gaucher disease enzyme, beta-glucocerebrosidase, overview. Catalytic activity of PI4KIIIbeta in Golgi exit of the LIMP-2/GBA complex, which is followed by PI4KIIalpha-mediated trafficking to lysosomes. PI4KIalpha is involved in post-Golgi trafficking of LIMP-2 along the degradative pathway) [Jovic 2012]; malfunction (silencing of the PI 4-kinase PI4KA leads to abberrant membranous web morphology, and PI4KB silencing inhibits HCV infection, overview. PI4KA silencing-induced membrane clustering depends on HCV polyprotein cleavage but does not require integrity of the endoplasmic reticulum-Golgi secretory pathway) [Tai 2011]; PI4KA interacts with viral protein NS5A in hepatitis C virus-infected cells [Tai 2011]; physiological function (isozyme PI4KA plays an essential role in hepatitis C virus membranous webs formation and colocalizes with the hepatitis C virus membranous webs, which show phosphatidylinositol 4-phosphate enrichment, while isozyme PI4KB supports the HCV life cycle but does not localize to or generate phosphatidylinositol 4-phosphate at membranous webs) [Tai 2011]; malfunction (hepatitis C virus, by recruiting PI4KIIIa in the RNA replication complex, hijacks phosphatidylinositol-4 phosphate metabolism, ultimately resulting in a markedly altered subcellular distribution of the PI4KIIIalpha product. Antiviral effect of 4-anilino quinazoline compounds is mediated by the inhibition of PI4KIIIalpha and the consequent depletion of 1-phosphatidyl-1D-myo-inositol 4-phosphate required for the HCV membranous web. Inhibition of PI4KIIIalpha by AL-9 induces the formation of large viral NS5A protein clusters) [Bianco 2012]

References:
[Walker 1988] Walker, D.H.; Dougherty, N.; Pike, L.J. Purification and characterization of a phosphatidylinositol kinase from A431 cells (1988), Biochemistry, 27, 6504-6511.
[Vogel 1986] Vogel, S.; Hoppe, J. Polyamines stimulate the phosphorylation of phosphatidylinositol in membranes from A431 cells (1986), Eur. J. Biochem., 154, 253-257.
[Graziani 1992] Graziani, A.; Ling, L.E.; Endemann, G.; Carpenter, C.L.; Cantley, L.C. Purification and characterization of human erythrocyte phosphatidylinositol 4-kinase. Phosphatidylinositol 4-kinase and phosphatidylinositol 3-monophosphate 4-kinase are distinct enzymes (1992), Biochem. J., 284, 39-45.
[Jenkins 1991] Jenkins, G.H.; Subrahmanyam, G.; Anderson, R.A. Purification and reconstitution of phosphatidylinositol 4-kinase from human erythrocytes (1991), Biochim. Biophys. Acta, 1080, 11-18.
[Wetzker 1991] Wetzker, R.; Klinger, R.; Hsuan, J.; Fry, M.J.; Kauffmann-Zeh, A.; Müller, E.; Frunder, H.; Waterfield, M. Purification and characterization of phosphatidylinositol 4-kinase from human erythrocyte membranes (1991), Eur. J. Biochem., 200, 179-185.
[Kanoh 1990] Kanoh, H.; Banno, Y.; Hirata, M.; Nozawa, Y. Partial purification and characterization of phosphatidylinositol kinases from human platelets (1990), Biochim. Biophys. Acta, 1046, 120-126.
[Suer 2001] Suer, S.; Sickmann, A.; Meyer, H.E.; Herberg, F.W.; Heilmeyer, L.M., Jr. Human phosphatidylinositol 4-kinase isoform PI4K92. Expression of the recombinant enzyme and determination of multiple phosphorylation sites (2001), Eur. J. Biochem., 268, 2099-2106.
[Prajda 1995] Prajda, N.; Singhal, R.L.; Yeh, Y.A.; Olah, E.; Look, K.Y.; Weber, G. Linkage of reduction in 1-phosphatidylinositol 4-kinase activity and inositol 1,4,5-trisphosphate concentration in human ovarian carcinoma cells treated with quercetin (1995), Life Sci., 56, 1587-1593.
[Delang 2012] Delang, L.; Paeshuyse, J.; Neyts, J. The role of phosphatidylinositol 4-kinases and phosphatidylinositol 4-phosphate during viral replication (2012), Biochem. Pharmacol., 84, 1400-1408.
[Szentpetery 2011] Szentpetery, Z.; Szakacs, G.; Bojjireddy, N.; Tai, A.W.; Balla, T. Genetic and functional studies of phosphatidyl-inositol 4-kinase type IIIalpha (2011), Biochim. Biophys. Acta, 1811, 476-483.
[Waugh 2012] Waugh, M.G. Phosphatidylinositol 4-kinases, phosphatidylinositol 4-phosphate and cancer (2012), Cancer Lett., 325, 125-131.
[Moessinger 2012] Moessinger, J.; Wieffer, M.; Krause, E.; Freund, C.; Gerth, F.; Krauss, M.; Haucke, V. Phosphatidylinositol 4-kinase IIalpha function at endosomes is regulated by the ubiquitin ligase Itch (2012), EMBO Rep., 13, 1087-1094.
[Jung 2011] Jung, G.; Barylko, B.; Lu, D.; Shu, H.; Yin, H.; Albanesi, J.P. Stabilization of phosphatidylinositol 4-kinase type IIbeta by interaction with Hsp90 (2011), J. Biol. Chem., 286, 12775-12784.
[Yang 2012] Yang, N.; Ma, P.; Lang, J.; Zhang, Y.; Deng, J.; Ju, X.; Zhang, G.; Jiang, C. Phosphatidylinositol 4-kinase IIIbeta is required for severe acute respiratory syndrome coronavirus spike-mediated cell entry (2012), J. Biol. Chem., 287, 8457-8467.
[Berger 2011] Berger, K.L.; Kelly, S.M.; Jordan, T.X.; Tartell, M.A.; Randall, G. Hepatitis C virus stimulates the phosphatidylinositol 4-kinase III alpha-dependent phosphatidylinositol 4-phosphate production that is essential for its replication (2011), J. Virol., 85, 8870-8883.
[Banerji 2010] Banerji, S.; Ngo, M.; Lane, C.F.; Robinson, C.A.; Minogue, S.; Ridgway, N.D. Oxysterol binding protein-dependent activation of sphingomyelin synthesis in the Golgi apparatus requires phosphatidylinositol 4-kinase IIalpha (2010), Mol. Biol. Cell, 21, 4141-4150.
[Jovic 2012] Jovic, M.; Kean, M.J.; Szentpetery, Z.; Polevoy, G.; Gingras, A.C.; Brill, J.A.; Balla, T. Two phosphatidylinositol 4-kinases control lysosomal delivery of the Gaucher disease enzyme, beta-glucocerebrosidase (2012), Mol. Biol. Cell, 23, 1533-1545.
[Tai 2011] Tai, A.W.; Salloum, S. The role of the phosphatidylinositol 4-kinase PI4KA in hepatitis C virus-induced host membrane rearrangement (2011), PLoS ONE, 6, e26300.
[Bianco 2012] Bianco, A.; Reghellin, V.; Donnici, L.; Fenu, S.; Alvarez, R.; Baruffa, C.; Peri, F.; Pagani, M.; Abrignani, S.; Neddermann, P.; De Francesco, R. Metabolism of phosphatidylinositol 4-kinase IIIalpha-dependent PI4P is subverted by HCV and is targeted by a 4-anilino quinazoline with antiviral activity (2012), PLoS Pathog., 8, e1002576.
[Sala 2016] Sala, M.; Koegler, M.; Plackova, P.; Mejdrova, I.; Hrebabecky, H.; Prochazkova, E.; Strunin, D.; Lee, G.; Birkus, G.; Weber, J.; Mertlikova-Kaiserova, H.; Nencka, R. Purine analogs as phosphatidylinositol 4-kinase IIIbeta inhibitors (2016), Bioorg. Med. Chem. Lett., 26, 2706-2712 .
[Mejdrova 2017] Mejdrova, I.; Chalupska, D.; Plackova, P.; Mueller, C.; Sala, M.; Klima, M.; Baumlova, A.; Hrebabecky, H.; Prochazkova, E.; Dejmek, M.; Strunin, D.; Weber, J.; Lee, G.; Matousova, M.; Mertlikova-Kaiserova, H.; Ziebuhr, J.; Birkus, G.; Boura, E.; Nencka, R. Rational design of novel highly potent and selective phosphatidylinositol 4-kinase IIIbeta (PI4KB) inhibitors as broad-spectrum antiviral agents and tools for chemical biology (2017), J. Med. Chem., 60, 100-118 .